Organism: Escherichia coli O127:H6 (strain E2348/69 / EPEC)

Sub-pathway: L-seryl-tRNA(Sec) from L-serine and tRNA(Sec)
Step 1 of 1: Serine--tRNA ligase, gene serS (E2348C_0889), UniProt B7UMY4, EC 6.1.1.11
  tRNA(Ser) + L-serine + ATP = L-seryl-tRNA(Ser) + AMP + diphosphate + H(+) [RHEA:12292]
  tRNA(Sec) + L-serine + ATP = L-seryl-tRNA(Sec) + AMP + diphosphate + H(+) [RHEA:42580]
  Location: Cytoplasm
  Evidence for the pathway: by sequence model

Sub-pathway: selenocysteinyl-tRNA(Sec) from L-seryl-tRNA(Sec) (bacterial route)
Step 1 of 1: L-seryl-tRNA(Sec) selenium transferase, gene selA (E2348C_3841), UniProt B7ULF0, EC 2.9.1.1
  L-seryl-tRNA(Sec) + selenophosphate + H(+) = L-selenocysteinyl-tRNA(Sec) + phosphate [RHEA:22728]
  Cofactors: pyridoxal 5'-phosphate
  Location: Cytoplasm
  Function: Converts seryl-tRNA(Sec) to selenocysteinyl-tRNA(Sec) required for selenoprotein biosynthesis.
  Evidence for the pathway: by sequence model

Pathway: selenocysteinyl-tRNA(Sec) biosynthesis (aminoacyl-trna biosynthesis) in Escherichia coli O127:H6 (strain E2348/69 / EPEC).
